6-anilino-5,8-quinolinedione
Oryctolagus cuniculus, Comparative Toxicogenomics Database, MeSH C041715

Effects on cell and tissue processes:
- 6-anilino-5,8-quinolinedione inhibits the reaction [tricarbonylchloro(glycinato)ruthenium(II) inhibits the reaction [Sodium Chloride results in increased tubuloglomerular feedback]], in Kidney, Arterioles (PMID 22771768)
- 6-anilino-5,8-quinolinedione promotes the reaction [Sodium Chloride results in increased tubuloglomerular feedback], in Kidney, Arterioles (PMID 22771768)
